Pathway figure: Hyperglycemia and the renin-angiotensin-aldosterone system (RAAS) in MASLD
Paper: Pathophysiology, development, and mortality of major non-communicable diseases in metabolic dysfunction-associated steatotic liver disease: A comprehensive review. Minjeong Kang, et al. Int J Biol Sci. 2025;21(13). PMC12509686, F3
Possible Homo sapiens genes, matched automatically to the figure's text: ACE, IRS1, EGF, MTOR

Caption: Hyperglycemia and the renin-angiotensin-aldosterone system (RAAS) in MASLD. Hyperglycemia promotes the upregulation of RAAS components, including angiotensinogen, ACE, angiotensin II, and the AT1 receptor. Angiotensin II stimulates aldosterone secretion and transactivation of the EGF receptor, while insulin signaling through the IRS-1/PI3K/AKT/eNOS pathway contributes to vasodilation. The interplay between these pathways may contribute to metabolic and vascular dysregulation in MASLD
